D-glycero-D-manno-heptose 7-phosphate biosynthesis in Escherichia coli (strain K12 / MC4100 / BW2952)

Class: Carbohydrate biosynthesis

Sub-pathway: D-glycero-alpha-D-manno-heptose 7-phosphate and D-glycero-beta-D-manno-heptose 7-phosphate from sedoheptulose 7-phosphate
Step 1 of 1: Phosphoheptose isomerase, gene gmhA (BWG_0208), UniProt C4ZRV8, EC 5.3.1.28
  2 D-sedoheptulose 7-phosphate = D-glycero-alpha-D-manno-heptose 7-phosphate + D-glycero-beta-D-manno-heptose 7-phosphate [RHEA:27489]
  Cofactors: Zn(2+)
  Location: Cytoplasm
  Function: Catalyzes the isomerization of sedoheptulose 7-phosphate in D-glycero-D-manno-heptose 7-phosphate.
  Evidence for the pathway: by sequence model
